STM_v1_0: genome-scale metabolic model of Salmonella enterica subsp. enterica serovar Typhimurium str. LT2
A model in the BiGG Models knowledgebase.

The model has 2545 reactions, 1802 metabolites and 1270 genes. Metabolites by compartment: cytosol 977, periplasm 484, extracellular space 341.

Subsystems (reactions, genes):
- Extracellular exchange: 341, 0
- Transport Inner Membrane: 298, 198
- Transport Outer Membrane Porin: 267, 4
- Glycerophospholipid Metabolism: 226, 23
- Cofactor and Prosthetic Group Biosynthesis: 183, 157
- Cell Envelope Biosynthesis: 149, 69
- Alternate Carbon Metabolism: 145, 131
- Inorganic Ion Transport and Metabolism: 135, 83
- Nucleotide Salvage Pathway: 124, 57
- Lipopolysaccharide Biosynthesis Recycling: 84, 47
- Oxidative Phosphorylation: 56, 106
- Arginine and Proline Metabolism: 44, 39
- Transport Outer Membrane: 41, 18
- Membrane Lipid Metabolism: 41, 14
- Murein Recycling: 38, 28
- Purine and Pyrimidine Biosynthesis: 25, 23
- Transport: 25, 17
- GlycolysisGluconeogenesis: 22, 31
- Tyrosine Tryptophan and Phenylalanine Metabolism: 21, 25
- Unassigned: 20, 30
- tRNA Charging: 20, 21
- Threonine and Lysine Metabolism: 18, 19
- Valine Leucine and Isoleucine Metabolism: 15, 18
- Murein Biosynthesis: 15, 9
- Cysteine Metabolism: 14, 22
- Glycine and Serine Metabolism: 14, 15
- Histidine Metabolism: 13, 12
- Methionine Metabolism: 12, 15
- Pyruvate Metabolism: 11, 37
- Citric Acid Cycle: 11, 26
- Alanine and Aspartate Metabolism: 10, 12
- Pentose Phosphate Pathway: 10, 16
- Nitrogen Metabolism: 9, 15
- 4 hydroxyphenylacetate catabolism: 9, 8
- Methylglyoxal Metabolism: 8, 8
- Anaplerotic Reactions: 8, 9
- Transport, Inner Membrane: 7, 1
- Folate Metabolism: 6, 7
- Phospholipid Metabolism: 6, 0
- Biomass and maintenance functions: 5, 2
- Reactions with no subsystem: 5, 4
- Murein lpp biosynthesis: 5, 5
- Intracellular demand: 4, 0
- Glyoxylate Metabolism: 4, 7
- 1 2 Propanediol Catabolism: 4, 7
- Glutamate Metabolism: 3, 3
- Alternate Carbon metabolism: 3, 3
- Glutamate metabolism: 2, 3
- tRNA charging: 2, 2
- aminophosphonate metabolism: 2, 2
- Exchange: 1, 0
- Histidine metabolism: 1, 0
- lipopolysaccharide biosynthesis: 1, 1
- Alternate carbon metabolism: 1, 0
- Translation: 1, 1

Biomass reaction E. coli biomass objective function (iAF1260) - core - with 59.81 GAM estimate: 0.000223 10-Formyltetrahydrofolate [cytosol] + 0.000223 2-Octaprenyl-6-hydroxyphenol [cytosol] + 0.5137 L-Alanine [cytosol] + 0.000223 S-Adenosyl-L-methionine [cytosol] + 0.2958 L-Arginine [cytosol] + 0.2411 L-Asparagine [cytosol] + 0.2411 L-Aspartate [cytosol] + 59.984 ATP [cytosol] + 0.004737 Calcium [cytosol] + 0.004737 Chloride [cytosol] + 0.000576 Coenzyme A [cytosol] + 0.003158 Co2+ [cytosol] + 0.1335 CTP [cytosol] + 0.003158 Copper [cytosol] + 0.09158 L-Cysteine [cytosol] + 0.02617 DATP [cytosol] + 0.02702 DCTP [cytosol] + 0.02702 DGTP [cytosol] + 0.02617 DTTP [cytosol] + 0.000223 Flavin adenine dinucleotide oxidized [cytosol] + 0.007106 Fe2+ [cytosol] + 0.007106 Iron (Fe3+) [cytosol] + 0.2632 L-Glutamine [cytosol] + 0.2632 L-Glutamate [cytosol] + 0.6126 Glycine [cytosol] + 0.2151 GTP [cytosol] + 54.462 H2O [cytosol] + 0.09474 L-Histidine [cytosol] + 0.2905 L-Isoleucine [cytosol] + 0.1776 Potassium [cytosol] + 0.01945 KDO(2)-lipid IV(A) [extracellular space] + 0.4505 L-Leucine [cytosol] + 0.3432 L-Lysine [cytosol] + 0.1537 L-Methionine [cytosol] + 0.007895 Magnesium [cytosol] + 0.000223 5,10-Methylenetetrahydrofolate [cytosol] + 0.003158 Manganese [cytosol] + 0.003158 Molybdate [cytosol] + 0.01389 Two disacharide linked murein units, pentapeptide crosslinked tetrapeptide (A2pm->D-ala) (middle of chain) [periplasm] + 0.001831 Nicotinamide adenine dinucleotide [cytosol] + 0.000447 Nicotinamide adenine dinucleotide phosphate [cytosol] + 0.011843 Ammonium [cytosol] + 0.02233 Phosphatidylethanolamine (dihexadecanoyl, n-C16:0) [cytosol] + 0.04148 Phosphatidylethanolamine (dihexadecanoyl, n-C16:0) [periplasm] + 0.02632 Phosphatidylethanolamine (dihexadec-9enoyl, n-C16:1) [cytosol] + 0.04889 Phosphatidylethanolamine (dihexadec-9enoyl, n-C16:1) [periplasm] + 0.1759 L-Phenylalanine [cytosol] + 0.000223 Protoheme [cytosol] + 0.2211 L-Proline [cytosol] + 0.000223 Pyridoxal 5'-phosphate [cytosol] + 0.000223 Riboflavin [cytosol] + 0.2158 L-Serine [cytosol] + 0.000223 Siroheme [cytosol] + 0.003948 Sulfate [cytosol] + 0.000223 5,6,7,8-Tetrahydrofolate [cytosol] + 0.000223 Thiamine diphosphate [cytosol] + 0.2537 L-Threonine [cytosol] + 0.05684 L-Tryptophan [cytosol] + 0.1379 L-Tyrosine [cytosol] + 5.5e-05 Undecaprenyl diphosphate [cytosol] + 0.1441 UTP [cytosol] + 0.4232 L-Valine [cytosol] + 0.003158 Zinc [cytosol] => 59.81 ADP [cytosol] + 59.81 H+ [cytosol] + 59.806 Phosphate [cytosol] + 0.7739 Diphosphate [cytosol]

Biomass reaction Biomass equation from http://www.biomedcentral.com/1752-0509/3/38 including metals from iAF1260 biomass function: 0.000188 Membrane 1,2-diacylglycerol mixture [periplasm] + 0.05 5-Methyltetrahydrofolate [cytosol] + 5e-05 Acetyl-CoA [cytosol] + 0.748399 L-Alanine [cytosol] + 0.001 AMP [cytosol] + 0.130805 L-Arginine [cytosol] + 0.272689 L-Asparagine [cytosol] + 0.374015 L-Aspartate [cytosol] + 59.9643 ATP [cytosol] + 0.004737 Calcium [cytosol] + 0.004737 Chloride [cytosol] + 1.4e-05 Membrane cardiolipin mixture [periplasm] + 6e-06 Coenzyme A [cytosol] + 0.003158 Co2+ [cytosol] + 0.000937 Membrane LPS mixture [extracellular space] + 0.166895 CTP [cytosol] + 0.003158 Copper [cytosol] + 0.017197 L-Cysteine [cytosol] + 0.026137 DATP [cytosol] + 0.028567 DCTP [cytosol] + 0.028567 DGTP [cytosol] + 0.026137 DTTP [cytosol] + 1e-05 Flavin adenine dinucleotide oxidized [cytosol] + 0.007106 Fe2+ [cytosol] + 0.200228 L-Glutamine [cytosol] + 0.256058 L-Glutamate [cytosol] + 1.49896 Glycine [cytosol] + 0.027476 Glycogen [cytosol] + 0.186332 GTP [cytosol] + 53.3039 H2O [cytosol] + 0.067143 L-Histidine [cytosol] + 0.087361 L-Isoleucine [cytosol] + 0.1776 Potassium [cytosol] + 0.206491 L-Leucine [cytosol] + 0.311404 L-Lysine [cytosol] + 0.104726 L-Methionine [cytosol] + 0.007895 Magnesium [cytosol] + 0.003158 Manganese [cytosol] + 0.003158 Molybdate [cytosol] + 0.00215 Nicotinamide adenine dinucleotide [cytosol] + 5e-05 Nicotinamide adenine dinucleotide - reduced [cytosol] + 0.00013 Nicotinamide adenine dinucleotide phosphate [cytosol] + 0.0004 Nicotinamide adenine dinucleotide phosphate - reduced [cytosol] + 4e-06 Membrane phosphatidate mixture [periplasm] + 0.001531 Membrane phosphatidylethanolamine mixture [periplasm] + 0.049404 Membrane murein mixture [periplasm] + 0.00042 Membrane phosphatidylglycerol mixture [periplasm] + 0.13874 L-Phenylalanine [cytosol] + 0.256971 L-Proline [cytosol] + 4e-06 Membrane phosphatidylserine mixture [periplasm] + 0.035 Putrescine [cytosol] + 0.317225 L-Serine [cytosol] + 0.000223 Siroheme [cytosol] + 0.007 Spermidine [cytosol] + 3e-06 Succinyl-CoA [cytosol] + 0.349831 L-Threonine [cytosol] + 0.087887 L-Tryptophan [cytosol] + 0.040246 L-Tyrosine [cytosol] + 0.003 UDPglucose [cytosol] + 0.154549 UTP [cytosol] + 0.284577 L-Valine [cytosol] + 0.003158 Zinc [cytosol] => 59.81 ADP [cytosol] + 58.2669 H+ [cytosol] + 59.81 Phosphate [cytosol] + 0.771532 Diphosphate [cytosol]